Transcriptome Analysis of the Japanese Pine Sawyer Beetle, Monochamus alternatus, Infected with the Entomopathogenic Fungus Metarhizium anisopliae JEF-197
Transcriptome Analysis of the Japanese Pine Sawyer Beetle, Monochamus alternatus, Infected with the Entomopathogenic Fungus Metarhizium anisopliae JEF-197. Jong-Cheol Kim, et al. J Fungi (Basel). 2021 May;7(5):373. PMC8151162, F4

Expression of Toll and IMD pathway-related genes in Japanese pine sawyer adults treated with M. anisopliae JEF-197. (a) Heatmap of gene expression levels in JPS beetles as a result of fungal treatment. NC, non-treated control JPS adults, and FT, fungus-treated JPS adults. (b) Schematic diagram of Toll and Imd pathway genes with altered expression in response to fungal treatment of JPS beetles. GNBP3, Gram-negative bacterial binding protein 3; DUOX, dual oxidase; SPZ, spatzle; Cactus, NF-kappa-B inhibitor alpha; MODSP, modular serine protease; CASP8, caspase 8; TAK1, mitogen-activated protein kinase kinase kinase 7; ANK, ankyrin; PGRP-LC, peptidoglycan recognition protein LC; TBK1, TANK-binding kinase 1; IMD, immune deficiency; JNK, mitogen-activated protein kinase 8/9/10; Toll, protein toll; dMyD88, myeloid differentiation primary response protein MyD88; Tube, interleukin-1 receptor-associated kinase 4; Pelle, interleukin-1 receptor-associated kinase 1; Dorsal, dorsal; Relish, nuclear factor NF-kappa-B p105 subunit.

Text mining of the figure suggests these Homo sapiens genes: NCR1, NCR2, CASP8, TBK1, MYD88
